Relations of Homo sapiens SPANXB1 in Comparative Toxicogenomics Database, through Pathway Commons

SPANXB1 is affected by 2-palmitoylglycerol [PMID 37199045]; Silver [PMID 26551752]; aldehyde [PMID 25014914]; benzo[a]pyrene [PMID 22316170]; butanal [PMID 26079696]; copper(II) oxide [PMID 22077320]; copper(II) sulfate [PMID 19549813]; methylisothiazolinone [PMID 31629900]; pentanal [PMID 26079696]; propanal [PMID 26079696].